C5-Branched dibasic acid metabolism in Sungouiella intermedia
Subsystem of sintGEM, a genome-scale metabolic model of Sungouiella intermedia. It holds 2 reactions and 2 genes.

1. 2-aceto-2-hydroxybutanoate synthase, EC 2.2.1.6
   2-oxobutanoate + H+ + pyruvate => (S)-2-acetyl-2-hydroxybutanoate + CO2  (mitochondrion)
   Genes: (YCL009C [Seq_4944] and YMR108W [Seq_5498]) or YMR108W [Seq_5498]
   Evidence: PMID 8972574

2. acetolactate synthase, EC 2.2.1.6
   H+ + 2 pyruvate => 2-acetyllactic acid + CO2  (mitochondrion)
   Genes: (YCL009C [Seq_4944] and YMR108W [Seq_5498]) or YMR108W [Seq_5498]
   Evidence: PMID 8972574